A drug

[Properties]
- Formula: C12H14N4O3S. H2O
- Exact mass: 312.0892
- Mol weight: 312.35

[Efficacy]
- Antibacterial

[Targets]
- dihydropteroate synthase

[Class]
- Antibacterial
- DG01787  Sulfonamide antibacterial
- DG01786  Long-acting sulfonamide

The drug described above: Sulfametomidine (JAN)
KEGG drug D02450
Also called: Sulfametomidine monohydrate

[Classification]
- Anatomical Therapeutic Chemical (ATC) classification > J ANTIINFECTIVES FOR SYSTEMIC USE > J01 ANTIBACTERIALS FOR SYSTEMIC USE > J01E SULFONAMIDES AND TRIMETHOPRIM > J01ED Long-acting sulfonamides > J01ED03 Sulfametomidine
- Drug groups > Antibacterial > DG01787  Sulfonamide antibacterial > DG01786  Long-acting sulfonamide
- Antimicrobials > Antibacterials > Folic acid biosynthesis inhibitor > Long-acting sulfonamide

[Comment]
- ATC code: J01ED03

[Cross-references]
- PubChem: 7849507
- ChEBI: 32163
- LigandBox: D02450
